Participants:
- D-arabinose [D-arabinopyranose] (outside): CHEBI:46994; formula C5H10O5, charge 0; SMILES OC1OC[C@@H](O)[C@@H](O)[C@@H]1O
- H(+) [hydron] (outside): CHEBI:15378; formula H, charge 1; SMILES [H+]
- D-arabinose [D-arabinopyranose] (inside): CHEBI:46994; formula C5H10O5, charge 0; SMILES OC1OC[C@@H](O)[C@@H](O)[C@@H]1O
- H(+) [hydron] (inside): CHEBI:15378; formula H, charge 1; SMILES [H+]
Reaction SMILES (left to right): OC1OC[C@@H](O)[C@@H](O)[C@@H]1O.[H+]>>OC1OC[C@@H](O)[C@@H](O)[C@@H]1O.[H+]
Status: approved, transport across a membrane, chemically balanced.

Enzymes curated in Swiss-Prot (1 proteins, 1 organisms):
- Escherichia coli (strain K12): fucP, L-fucose-proton symporter (P11551; experimental; PMID:2829831)

Literature: PMID:20877283, PMID:9826601, PMID:2829831

These participants make up RHEA:66428: D-arabinose(out) + H(+)(out) = D-arabinose(in) + H(+)(in)
Cross-references: EcoCyc RXN0-7221; MetaCyc RXN0-7221
